STAMBP (Homo sapiens): relations recorded in Comparative Toxicogenomics Database
Pathway Commons computed the links between genes from records about chemicals. Many just mean that two genes share a chemical or a treatment in the cited papers.

STAMBP has its expression controlled by NOG [PMID 27188386].
STAMBP has its state changed by AQP7 [PMID 11972053, 32406909]; AQP9 [PMID 11972053, 19341753, 32406909]; AS3MT [PMID 28537708, 32406909]; CTSL [PMID 23968587, 32406909]; GSTO1 [PMID 16930657, 32406909]; PNP [PMID 12928150, 19248796, 32406909]; SLCO1B1 [PMID 16479312, 32406909].
STAMBP is affected by CGP 52608 [PMID 28238834]; FR900359 [PMID 37730182]; Lactic Acid [PMID 30851411]; N(alpha)-methyl-L-tryptophan [PMID 31054353]; Rosiglitazone [PMID 17639046]; acetylsalicylic acid [PMID 15928584]; acrolein [PMID 32845096]; aflatoxin B1 [PMID 22100608]; arsenite(3-) [PMID 32406909]; bisphenol A [PMID 33376534]; cyclosporin A [PMID 25562108]; diethylstilbestrol [PMID 36621641]; dorsomorphin [PMID 27188386]; isotretinoin [PMID 20436886]; ivermectin [PMID 32959892]; methyl methanesulfonate [PMID 23649840]; methylarsonous acid [PMID 23487506]; ozone [PMID 32845096]; p-chloromercuribenzoic acid [PMID 26272509, 27188386]; sodium arsenite [PMID 30528433]; valproic acid [PMID 29154799].
STAMBP is in a complex with G3BP1; RORA.